# versicolorone:NADP+ oxidoreductase
KEGG reaction R09756

[Equation]
Versicolorone + NADP+ <=> 1'-Hydroxyversicolorone + NADPH + H+

[Compounds]
- NADPH (C00005, C21H30N7O17P3)
- NADP+ (C00006, C21H29N7O17P3)
- H+ (C00080, H)
- 1'-Hydroxyversicolorone (C20503, C20H16O8)
- Versicolorone (C20504, C20H18O8)

[Substrate-product pairs]
- NADPH / NADP+ (RC00001)
- 1'-Hydroxyversicolorone / Versicolorone (RC03145)

[Pathways]
- Aflatoxin biosynthesis (map00254)
- Biosynthesis of secondary metabolites (map01110)

[Enzymes]
- versiconal hemiacetal acetate reductase (EC 1.1.1.353)

[Orthologs]
- versiconal hemiacetal acetate reductase (VRDA, K17647)

[Cross-references]
- RHEA: 35694
